Curated chemical-gene interactions, Comparative Toxicogenomics Database
Organism: Caenorhabditis elegans

Interactions in context:
- [the compound co-treated with corexit 9500] results in increased expression of ACR-16 mRNA (PMID 22990136)
- [the compound co-treated with corexit 9500] results in increased expression of ACR-8 mRNA (PMID 22990136)
- [the compound co-treated with corexit 9500] results in decreased expression of CAT-4 mRNA (PMID 22990136)
- [the compound co-treated with corexit 9500] results in increased expression of CED-13 mRNA (PMID 24496467)
- [the compound co-treated with corexit 9500] results in increased expression of CED-3 mRNA (PMID 24496467)
- [the compound co-treated with corexit 9500] results in decreased expression of CED-4 mRNA (PMID 24496467)
- [the compound co-treated with corexit 9500] results in increased expression of CED-9 mRNA (PMID 24496467)
- [the compound co-treated with corexit 9500] results in increased expression of CEP-1 mRNA (PMID 24496467)
- [the compound co-treated with corexit 9500] affects the expression of DPL-1 mRNA (PMID 24496467)
- [the compound co-treated with corexit 9500] results in decreased expression of EFL-1 mRNA (PMID 24496467)
- [the compound co-treated with corexit 9500] results in increased expression of EFL-2 mRNA (PMID 24496467)
- [the compound co-treated with corexit 9500] affects the expression of EGL-1 mRNA (PMID 24496467)
- [the compound co-treated with corexit 9500] results in increased expression of EGL-38 mRNA (PMID 24496467)
- [the compound co-treated with corexit 9500] results in increased expression of LEV-8 mRNA (PMID 22990136)
- [the compound co-treated with corexit 9500] results in decreased expression of LIN-35 mRNA (PMID 24496467)
- [the compound co-treated with corexit 9500] results in increased expression of LIN-39 mRNA (PMID 22990136)
- [the compound co-treated with corexit 9500] affects the expression of PAX2 mRNA (PMID 24496467)
- [the compound co-treated with corexit 9500] results in increased expression of PRDX-3 mRNA (PMID 22990136)
- [the compound co-treated with corexit 9500] results in increased expression of RIC-3 mRNA (PMID 22990136)
- [the compound co-treated with corexit 9500] results in decreased expression of SDHB-1 mRNA (PMID 22990136)
- [the compound co-treated with corexit 9500] results in decreased expression of SIR-2.1 mRNA (PMID 24496467)
- [the compound co-treated with corexit 9500] results in increased expression of SOD-1 mRNA (PMID 22990136)
- [the compound co-treated with corexit 9500] results in decreased expression of TRXR-2 mRNA (PMID 22990136)
- [the compound co-treated with corexit 9500] results in increased expression of UNC-115 mRNA (PMID 22990136)
- [the compound co-treated with corexit 9500] results in increased expression of UNC-68 mRNA (PMID 22990136)

Effects on cell and tissue processes:
- [the compound co-treated with corexit 9500] affects positive regulation of apoptotic process, in Germ Cells (PMID 24496467)

Compound: Petroleum (MeSH D010578)
